API5 (Homo sapiens): relations recorded in Comparative Toxicogenomics Database
This database curates links between chemicals and genes. Its gene-to-gene pairs are inferred by rule, often only because both genes are linked to the same chemical, so the cited papers may not show a direct effect.

API5 has its expression controlled by NOG [PMID 27188386]; PSME4 [PMID 32368861].
API5 has its state changed by OGA.
API5 is affected by CD437 [PMID 12958071]; CGP 52608 [PMID 28238834]; FR900359 [PMID 37730182]; Lactic Acid [PMID 30851411]; N(alpha)-methyl-L-tryptophan [PMID 31054353]; Resveratrol [PMID 12569576, 23557933]; acrolein [PMID 32845096]; arsenite(3-) [PMID 23974009]; cadmium atom [PMID 35301059]; copper(II) sulfate [PMID 19549813]; coumarin [PMID 35688186]; cyclosporin A [PMID 25562108]; dorsomorphin [PMID 27188386]; doxorubicin [PMID 29803840]; endosulfan [PMID 26722802]; enzyme inhibitor [PMID 23301498]; ethyl methanesulfonate [PMID 23649840]; ivermectin [PMID 32959892]; leflunomide [PMID 28988120]; levonorgestrel [PMID 19074003]; methyl methanesulfonate [PMID 23649840]; methylmercury chloride [PMID 28001369]; nickel atom [PMID 25583101]; ozone [PMID 23033980, 32845096]; paracetamol [PMID 27761495].
API5 is affected by ribonucleotide; sunitinib [PMID 31533062]; testosterone enanthate [PMID 17440010]; testosterone undecanoate [PMID 19074003]; valproic acid [PMID 23179753, 26272509, 27188386, 28001369]; vorinostat [PMID 27188386]; zoledronic acid [PMID 20977926].
API5 is in a complex with RORA.